Data on one enzyme class from the literature (BRENDA)
Reaction: S-adenosyl-L-methionine + myo-inositol = S-adenosyl-L-homocysteine + 1D-3-O-methyl-myo-inositol
Natural substrates and products in Catharanthus roseus: S-adenosyl-L-methionine + myo-inositol -> S-adenosyl-L-homocysteine + 1D-3-O-methyl-myo-inositol + H+ [Hofmann 1969]
Substrates and products in Catharanthus roseus: S-adenosyl-L-methionine + myo-inositol -> S-adenosyl-L-homocysteine + 1D-3-O-methyl-myo-inositol + H+ (product: i.e. pinitol) [Hofmann 1969]
Inhibitors (-) in Catharanthus roseus: iodoacetate [Hofmann 1969]; N-ethylmaleimide [Hofmann 1969]; p-chloromercuribenzoate [Hofmann 1969]
Localisation in Catharanthus roseus: soluble [Hofmann 1969]
Molecular weight in Catharanthus roseus: 30000 Da (gel filtration) [Hofmann 1969]
pH optimum in Catharanthus roseus: 7 [Hofmann 1969]
pH range in Catharanthus roseus: 6.5-8 (pH 6.5: about 20% of activity maximum, pH 8.0: about 15% of activity maximum) [Hofmann 1969]
Purification in Catharanthus roseus: partial [Hofmann 1969]
Natural substrates and products in Vinca minor: S-adenosyl-L-methionine + myo-inositol -> S-adenosyl-L-homocysteine + 1D-3-O-methyl-myo-inositol + H+ [Koller 1976]
Substrates and products in Vinca minor: S-adenosyl-L-methionine + myo-inositol -> S-adenosyl-L-homocysteine + 1D-3-O-methyl-myo-inositol + H+ (product: i.e. pinitol) [Koller 1976]
KM in Vinca minor: 0.8 mM for S-adenosyl-L-methionine [Koller 1976]; 2.5 mM for myo-inositol [Koller 1976]
Specific activity in Vinca minor: 0.0078 µmol/min/mg [Koller 1976]
Subunits in Vinca minor: monomer (1 * 27000, SDS-PAGE) [Koller 1976]
Molecular weight in Vinca minor: 27000 Da (gel filtration) [Koller 1976]
pH optimum in Vinca minor: 7 [Koller 1976]
pI in Vinca minor: 7.1 (isoelectric focusing) [Koller 1976]
Natural substrates and products in Mesembryanthemum crystallinum: ozone, like salinity, elicits an increase in the transcript and protein abundance of myo-inositol O-Me transferase [Borland 2006]

Enzyme: EC 2.1.1.39: inositol 3-methyltransferase.
Class: Transferases > Transferring one-carbon groups > Methyltransferases
Synonyms: inositol 3-O-methyltransferase, inositol L-1-methyltransferase, methyltransferase, inositol L-1-, myo-inositol 1-methyltransferase, myo-inositol O-Me transferase, S-adenosyl-L-methionine:myo-inositol 1-O-methyltransferase, S-adenosylmethionine:myo-inositol 1-methyltransferase
KEGG pathways: Inositol phosphate metabolism
Protein in Catharanthus roseus: studied in [Hofmann 1969]
Protein in Vinca minor: studied in [Koller 1976]
Protein in Mesembryanthemum crystallinum: studied in [Borland 2006]
Names used in Mesembryanthemum crystallinum: myo-inositol O-Me transferase [Borland 2006]

References:
[Koller 1976] Koller, F.; Hoffmann-Ostenhof, O. Studies on the biosynthesis of cyclitols, XXXIV[l] Purification of myo-inositol 3-methyltransferase from Pisum sativum and of myo-inositol 1-methyltransferase from Vinca minor to homogeneity by affinity chromatography (1976), Hoppe-Seyler's Z. Physiol. Chem., 357, 1465-1468.
[Hofmann 1969] Hofmann, H.; Hoffmann-Ostenhof, O. Untersuchungen über die Biosynthese der Cyclite, XXIV. Über ein lösliches Enzym aus Vinca rosea, das myo-Inosit zu L-Bornesit methyliert (1969), Hoppe-Seyler's Z. Physiol. Chem., 350, 1465-1468.
[Borland 2006] Borland, E.S.; Patterson, S.; Taybi, T.; Cushman, J.; Pater, B.; Barnes, J. Are the metabolic components of crassulacean acid metabolism up-regulated in response to an increase in oxidative burden? (2006), J. Exp. Bot., 57, 319-328.